MNXR181442: alcohol dehydrogenase [NAD(P)+]

Reaction: eicosan-1-ol (MNXM32770) + NADP(+) (MNXM5) = dehydroabietadienal (MNXM734770) + NADPH (MNXM738702)
Not balanced or not checked.
Compounds:
- eicosan-1-ol (MNXM32770; chebi:75627), C20H42O, charge 0, SMILES CCCCCCCCCCCCCCCCCCCCO
- NADP(+) (MNXM5; chebi:58349), C21H25N7O17P3, charge -3, SMILES NC(=O)C1=CC=C[N+]([C@@H]2O[C@H](COP(=O)([O-])OP(=O)([O-])OC[C@H]3O[C@@H](N4C=NC5=C4N=CN=C5N)[C@H](OP(=O)([O-])[O-])[C@@H]3O)[C@@H](O)[C@H]2O)=C1
- dehydroabietadienal (MNXM734770; metacycM:CPD-8724), C20H28O, charge 0, SMILES CC(C)C1=CC=C2C(=C1)CCC1[C@](C)(C=O)CCC[C@]21C
- NADPH (MNXM738702; chebi:57783), C21H26N7O17P3, charge -4, SMILES NC(=O)C1=CN([C@@H]2O[C@H](COP(=O)([O-])OP(=O)([O-])OC[C@H]3O[C@@H](N4C=NC5=C4N=CN=C5N)[C@H](OP(=O)([O-])[O-])[C@@H]3O)[C@@H](O)[C@H]2O)C=CC1
EC numbers: 1.1.1.71 (alcohol dehydrogenase [NAD(P)(+)])

The same reaction in each source database:
- ModelSEED rxn36113 (alcohol dehydrogenase [NAD(P)+]; ALCOHOL-DEHYDROGENASE-NADP+-RXN.c.metaexp.CPD-7869_CPD-8724_NADP_NADPH; alcohol dehydrogenase [NAD(P)]; alcohol:NAD(P)+ oxidoreductase; aldehyde reductase (NADPH/NADH); retinal reductase): NADP + 1-eicosanol = NADPH + 13 H+ + dehydroabietadienal
